Kinetic measurements of one enzymatic reaction
Pseudomonas sp.: 4-chlorobenzoate---CoA ligase (EC 6.2.1.33).
  forward direction; rate law Michaelis-Menten; recombinant; pH 7.5, 25 °C; concentration(Coenzyme A) 0.0008 M, Km(Toluate) 0.00013 ± 2e-05 M, concentration(ATP) 0.005 M, kcat 38 ± 4 s^-1, concentration(Toluate) 5e-05 to 0.001 M, concentration(Mg2+) 0.007 M, concentration(unknown compound) 0 to 8.334e-06 katal l^-1, kcat/Km(Toluate) 2.9e+05 M^-1 s^-1

Reaction: ATP + Coenzyme A + Toluate <-> Diphosphate + AMP + 4-Methylbenzoyl-CoA (SABIO-RK)